Phosphatidyl-myo-inositol-Man-6-acyl-Man (cpd36506) in ModelSEED biochemistry

formula C24H35O24PR3, charge -1; SMILES *C(=O)OC[C@H](COP(=O)([O-])O[C@@H]1[C@H](O[C@H]2O[C@H](COC(*)=O)[C@@H](O)[C@H](O)[C@@H]2O)[C@H](O)[C@@H](O)[C@H](O)[C@H]1O[C@H]1O[C@H](CO)[C@@H](O)[C@H](O)[C@@H]1O)OC(*)=O

Synonyms: 2-O-(alpha-D-mannosyl)-6-O-(6-O-acyl-alpha-D-mannosyl)-1-phosphatidyl-1D-myo-inositol; 2-O-(alpha-D-mannosyl)-6-O-(6-acyl-alpha-D-mannosyl)-1-phosphatidyl-1D-myo-inositol(1-); AcPIM2; a 2-O-(6-O-acyl-alpha-D-mannosyl)-6-O-(alpha-D-mannosyl)-1-phosphatidyl-1D-myo-inositol

MetaCyc Phosphatidyl-myo-inositol-Man-6-acyl-Man; ChEBI 136625

Formed in:
- GDP-mannose + Phosphatidyl-myo-inositol-6-acyl-mannose <=> GDP + H+ + Phosphatidyl-myo-inositol-Man-6-acyl-Man (rxn45977)
- ACYL-COA + CPD-19886 <=> CoA + Phosphatidyl-myo-inositol-Man-6-acyl-Man (rxn47658)
- CPD-19886 + an acyl-CoA <=> CoA + Phosphatidyl-myo-inositol-Man-6-acyl-Man (rxn53312)
- GDP-mannose + a 1,2-diacyl-sn-glycero-3-phospho-[alpha-D-6-acyl-mannopyranosyl-(1<->6)-D-myo-inositol] <=> GDP + H+ + Phosphatidyl-myo-inositol-Man-6-acyl-Man (rxn53313)
Consumed in:
- GDP-mannose + Phosphatidyl-myo-inositol-Man-6-acyl-Man <=> GDP + H+ + AcPIM3 (rxn42967, EC 2.4.1.M20)